A compound

Properties:
Formula: C10H16
Exact mass: 136.1252
Mol weight: 136.23

Reactions:
this compound + Reduced acceptor + Oxygen <=> Myrtenol + H2O + Acceptor (R06401, EC 1.14.-.-)
this compound + Oxygen + 2 H+ + 2 e- <=> Pinocarveol + H2O (R06404, EC 1.14.-.-)
this compound + NADH + H+ + Oxygen <=> alpha-Pinene-oxide + NAD+ + H2O (R06406, EC 1.14.13.-)

Pathways:
Pinene, camphor and geraniol degradation (map00907)
Biosynthesis of secondary metabolites (map01110)

Classification:
Lipids > PR  Prenol lipids > PR01 Isoprenoids > PR0102 C10 isoprenoids (monoterpenes) > PR010212 Bicyclic monoterpenoids
Phytochemical compounds > Terpenoids > Monoterpenoids (C10) > Cyclic monoterpenes

Name of this compound: alpha-Pinene
KEGG compound C09880

Cross-references:
CAS: 80-56-8 2437-95-8
PubChem: 12066
ChEBI: 36740
KNApSAcK: C00000805
NIKKAJI: J196.322H J3.210G
